NHE-1-mediated pHi and signaling regulation in microglial cells and communication with oligodendrocytes in ischemic white matter repair
Deletion of Slc9a1 in Cx3cr1+ cells stimulated microglial subcluster CREB1 signaling and microglia-oligodendrocyte crosstalk. Shanshan Song, et al. J Neuroinflammation. 2024;21(NA). PMC10953158, F9

Schematic illustration of NHE-1-mediated pHi and signaling regulation in microglial cells and communication with oligodendrocytes in ischemic white matter repair. Using single cell RNAseq, we discovered that selective deletion of microglial Nhe1 acidified microglia and activated CREB signaling with increased BDNF secretion, and elevated SPP1 signaling pathway, which enhanced the restorative microglia-oligodendrocyte interactions in support of white matter remyelination. Our findings identified a novel group of stroke-associated white matter microglia, which can be activated by acidifying microglial pHi through blocking the NHE1 protein. Regulating microglial pHi presents a possible mechanism in promoting the beneficial microglia-oligodendrocyte interactions in improving white matter myelination after ischemic stroke

Text mining of the figure suggests these Homo sapiens genes: SLC9A1, ARNT, HIF1A, DNAH8, CREB1, CREB3, CREB5, CREB3L1, CREB3L2, CREB3L3, CREB3L4, CREM, ATF1, ATF2, WDTC1, ATP8A2, BDNF, BDNF-AS, NTRK2, SPP1
